EC 1.23.1.4: (-)-lariciresinol reductase

Other names: (-)-pinoresinol-(-)-lariciresinol reductase; pinoresinol/lariciresinol reductase; pinoresinol-lariciresinol reductases
Class: Oxidoreductases (EC 1.-.-.-) > Reducing C-O-C group as acceptor (EC 1.23.-.-) > With NADH or NADPH as donor (EC 1.23.1.-)
Reaction catalysed:
- (+)-secoisolariciresinol + NADP(+) = (-)-lariciresinol + NADPH + H(+)
Rhea reactions: (+)-secoisolariciresinol + NADP(+) = (-)-lariciresinol + NADPH + H(+) (RHEA:34431)
Comments:
- The reaction is catalyzed in vivo in the opposite direction to that shown.
- A multifunctional enzyme that also reduces (-)-pinoresinol (EC 1.23.1.3).
- Isolated from the plants Thuja plicata (western red cedar) and Linum corymbulosum.

Swiss-Prot proteins (4 in 3 organisms):
- Linum perenne (Perennial flax): PLR_Lp1 (A3R052)
- Linum usitatissimum (Flax) (Linum humile): PLR_Lu1 (Q4R0H9)
- Thuja plicata (Western red-cedar) (Giant arborvitae): PLR_Tp1 (Q9LD14), Q9LD00
